# E3 ubiquitin-protein ligase MGRN1 (gene MGRN1, UniProt O60291, HMDBP09273, locus 16p13.3); also called Mahogunin RING finger protein 1, RING finger protein 156

Organism: Homo sapiens
Type: enzyme
EC: 2.3.2.27
Location: Cell membrane; cytosol; Isoform 4:Cytoplasm
General function: Involved in protein binding
Specific function: E3 ubiquitin-protein ligase. Mediates monoubiquitination at multiple sites of TSG101 in the presence of UBE2D1, but not of UBE2G1, nor UBE2H. Plays a role in the regulation of endosome-to- lysosome trafficking. Impairs MC1R- and MC4R-signaling by competing with GNAS-binding to MCRs and inhibiting agonist-induced cAMP production. Does not inhibit ADRB2-signaling. Does not promote MC1R ubiquitination

## Associated metabolites
Adenosine monophosphate; Pyrophosphate; Adenosine triphosphate; Phosphate

## Gene Ontology
Function: cation binding; protein binding; zinc ion binding; transition metal ion binding; ion binding; binding; metal ion binding

## References
PMID 15489334, PMID 18669648, PMID 15616553, PMID 9628581, PMID 19737927, PMID 17229889, PMID 19703557